2',4'-dihydroxychalcone
Homo sapiens, Comparative Toxicogenomics Database, MeSH C059354

2',4'-dihydroxychalcone results in decreased expression of mRNA:
- BIRC5 (PMID 20471467)

2',4'-dihydroxychalcone results in increased activity of protein:
- CASP3 (PMID 20471467)

Interactions in context:
- UGT1A1 protein results in increased glucuronidation of 2',4'-dihydroxychalcone (PMID 14557274)
- UGT1A10 protein results in increased glucuronidation of 2',4'-dihydroxychalcone (PMID 14557274)
- UGT1A7 protein results in increased glucuronidation of 2',4'-dihydroxychalcone (PMID 14557274)
- UGT1A8 protein results in increased glucuronidation of 2',4'-dihydroxychalcone (PMID 14557274)
- UGT1A9 protein results in increased glucuronidation of 2',4'-dihydroxychalcone (PMID 14557274)
